uracil degradation I (reductive)

Organisms with evidence: Rattus norvegicus, Brevibacillus agri, Homo sapiens, Arabidopsis thaliana
Source: MetaCyc

Reactions in order:
1. uracil + NADPH + H+ <=> 5,6-dihydrouracil + NADP+ (EC 1.3.1.2; 1.3.1.2-RXN)
   enzyme: dihydrouracil dehydrogenase [Rattus norvegicus], encoded by Dpyd (O89000); cofactors: a [4Fe-4S] iron-sulfur cluster, FAD
   enzyme: dihydrouracil dehydrogenase [Brevibacillus agri], encoded by pydA (Q846U6)
   enzyme: dihydropyrimidine dehydrogenase [Homo sapiens], encoded by DPYD (Q12882); located in cytoplasm
   enzyme: dihydropyrimidine dehydrogenase (NADP+) [Arabidopsis thaliana], encoded by PYD1A (At3g17810); located in plastid
2. H2O + 5,6-dihydrouracil <=> H+ + 3-ureidopropanoate (EC 3.5.2.2; DIHYDROPYRIMIDINASE-RXN)
   enzyme: dihydropyrimidinase [Homo sapiens], encoded by DPYS (Q14117)
   enzyme: dihydrouracil amidohydrolase [Rattus norvegicus], encoded by Dpys (Q63150); cofactors: Zn2+
   enzyme: 5,6-dihydrouracil dihydropyrimidinase [Arabidopsis thaliana], encoded by PYD2 (At5g12200)
   enzyme: dihydrouracil hydrolase [Brevibacillus agri], encoded by pydB (Q846U5); activated by 5,6-dihydrouracil
   enzyme: dihydropyrimidase, gene not recorded
3. 3-ureidopropanoate + H2O + 2 H+ => β-alanine + ammonium + CO2 (EC 3.5.1.6; BETA-UREIDOPROPIONASE-RXN)
   enzyme: β-ureidopropionase [Arabidopsis thaliana], encoded by PYD3 (At5g64370)
   enzyme: β-ureidopropionase [Homo sapiens], encoded by UPB1 (Q9UBR1)
   enzyme: β-alanine synthase [Brevibacillus agri], encoded by pydC (Q846U4)
   enzyme: β-ureidopropionase, gene not recorded; cofactors: Zn2+; inhibited by Cu2+, (2S)-2-phenylpropanoate, iodoacetamide, p-chloromercuriphenylsulfonate, coronatine, 3-phenylpropanoate, 3-(carbamoylamino)-2-methylpropanoate (competitive), 2-(2,6-dinitrophenoxy)-propanoate
   enzyme: β-alanine synthase [Rattus norvegicus], encoded by Upb1 (Q03248); cofactors: Zn2+

Genes (12): Dpyd, pydA, DPYD, PYD1A, DPYS, Dpys, PYD2, pydB, PYD3, UPB1, pydC, Upb1

Identifier: PWY-3982
Synonyms: β-alanine biosynthesis
Pathway class: β Alanine Biosynthesis; Uracil Degradation
Part of: superpathway of pyrimidine ribonucleosides degradation
Linked pathways: uracil -> pyrimidine deoxyribonucleosides degradation
Expected taxonomic range: Archaea; Lachancea; Bacteria; Viridiplantae; Mammalia
